GMP biosynthesis in Methylibium petroleiphilum (strain ATCC BAA-1232 / LMG 22953 / PM1)

Class: Purine metabolism

Sub-pathway: GMP from XMP (L-Gln route)
Step 1 of 1: GMP synthase [glutamine-hydrolyzing], gene guaA (Mpe_A1622), UniProt A2SG95, EC 6.3.5.2
  XMP + L-glutamine + ATP + H2O = GMP + L-glutamate + AMP + diphosphate + 2 H(+) [RHEA:11680]
  Evidence for the pathway: by sequence model
